SNARE complex (STX6, VAMP3, VTI1A)
Homo sapiens, CORUM

SNARE (N-ethylmaleimide-sensitive factor attachment protein receptor) complexes are responsible for membrane fusion in the secretory pathway.

Functions: vesicle fusion; synaptic vesicle exocytosis; SNARE complex; synaptic vesicle transport; membrane fusion
Cell line: HeLa cells
Purification: coimmunoprecipitation; electron microscopy
Reference: PMID 11839770

Subunits (3):
- STX6 (syntaxin 6): Syntaxin-6
- VAMP3 (vesicle associated membrane protein 3): Vesicle-associated membrane protein 3
- VTI1A (vesicle transport through interaction with t-SNAREs 1A): Vesicle transport through interaction with t-SNAREs homolog 1A
